PchR  regulon
Pseudomonas aeruginosa PAO1, CollecTF

Regulator gene: P40883, transcriptional regulator PchR

Activated targets (1):
- pchD (PA4228), 2,3-dihydroxybenzoate-AMP ligase: site CTGCAGCGAATGAAAAAGCCCCGCAATCGAAA at NC_002516.2:4742303-4742334, Beta-gal reporter assay, EMSA, Multiple sequence alignment (MSA), Site directed mutagenesis, PMID 16194235

Repressed targets (1):
- pchR (PA4227), transcriptional regulator PchR: site CTGCAGCGAATGAAAAAGCCCCGCAATCGAAA at NC_002516.2:4742303-4742334, Beta-gal reporter assay, EMSA, Multiple sequence alignment (MSA), Site directed mutagenesis, PMID 16194235
